Selegiline
KEGG drug group DG00864

[Class]
Neuropsychiatric agent
DG01568  MAO inhibitor
DG01512  Monoamine oxidase B inhibitor
DG01967  Antiparkinson agent
Metabolizing enzyme substrate
DG01638  CYP2A6 substrate
DG02919  CYP2B6 substrate
DG01644  CYP2D6 substrate
DG01633  CYP3A/CYP3A4 substrate
DG02913  CYP3A4 substrate

[Members]
D03731  Selegiline (USAN/INN)  <US>
D00785  Selegiline hydrochloride (JAN/USP)  <JP/US>

[Comment]
ATC code: N04BD01
